AMT (Homo sapiens): relations recorded in PathBank
Pathway Commons derived these pairs by rule from the database's reactions. Any PMIDs belong to those reactions, and may not test the pair.

AMT catalyses a step that follows the step catalysed by MTFMT [PMID 6469978, 21907147].
AMT catalyses a step that precedes the step catalysed by MTHFD2 [PMID 6469978, 8218174, 12937168, 15355973, 21163947, 24733394].